MNXR97944: Episterol reversible transport

Reaction: episterol [side 1] = episterol [side 2]
Mass and charge balanced. Transport between compartments.

The same reaction in each source database:
- BiGG EPISTt (Episterol reversible transport): Episterol C28H46O [cytosol] = Episterol C28H46O [extracellular]
- BiGG EX_epist_e (Episterol exchange): Episterol C28H46O [model boundary] = Episterol C28H46O [extracellular]
- ModelSEED rxn12863 (ATP-dependent permease AUS1; AUS1_6): Episterol [outside] = Episterol [inside]
- ModelSEED rxn33673 (ATP-dependent permease AUS1; TR_met804_c_r): Episterol [inside] = Episterol [outside]
